Selenocysteinyl-tRNA(Sec) biosynthesis in Ralstonia nicotianae (strain ATCC BAA-1114 / GMI1000) (Ralstonia solanacearum)

Class: Aminoacyl-tRNA biosynthesis

Sub-pathway: L-seryl-tRNA(Sec) from L-serine and tRNA(Sec)
Step 1 of 1: Serine--tRNA ligase, gene serS (RSc2337), UniProt Q8XWY3, EC 6.1.1.11
  tRNA(Ser) + L-serine + ATP = L-seryl-tRNA(Ser) + AMP + diphosphate + H(+) [RHEA:12292]
  tRNA(Sec) + L-serine + ATP = L-seryl-tRNA(Sec) + AMP + diphosphate + H(+) [RHEA:42580]
  Location: Cytoplasm
  Function: Catalyzes the attachment of serine to tRNA(Ser). Is also able to aminoacylate tRNA(Sec) with serine, to form the misacylated tRNA L-seryl-tRNA(Sec), which will be further converted into selenocysteinyl-tRNA(Sec).
  Evidence for the pathway: by sequence model
